Concordance of Changes in Metabolic Pathways Based on Plasma Metabolomics and Skeletal Muscle Transcriptomics in Type 1 Diabetes
Concordance of Changes in Metabolic Pathways Based on Plasma Metabolomics and Skeletal Muscle Transcriptomics in Type 1 Diabetes. Tumpa Dutta, et al. Diabetes. 2012 May;61(5):1004-1016. PMC3331761, F4a

Integration of the metabolomics with transcriptomics data and their superimposition to build metabolic networks. A: Metabolic network of PPAR transcription pathway, which is connected to other metabolic processes such as lipid homeostasis, glucose, fatty acid metabolism, and inflammatory response. B: Network model of downstream of insulin-signaling pathways. The metabolites and the gene names shown in red are upregulated, and the same shown in blue are downregulated during insulin deficiency. B, binding; C, cleavage; CoA, coenzyme A; Erk, extracellular signal–related kinase; HPODE, hydroperoxylinoleic acid; IE, influence on expression; MAP, mitogen-activated protein; MAPK, MAP kinase; PDGF, platelet-derived growth factor; PI3K, phosphatidylinositol 3-kinase; PKA, cAMP-dependent protein kinase; PKB, protein kinase B; P-, dephosphorylation; RXR, retinoid X receptor; SREBP1c, sterol regulatory element–binding protein 1c; T, transformation; TGF, transforming growth factor; TR, transcription regulation; +P, phosphorylation; Z, catalysis; GPCR, G protein-coupled receptor; 15d-PGJ2, deoxy-delta prostaglandin J2; PDK/PDK1, 3-phosphoinositide-dependent protein kinase -1; ACACA, acetyl-CoA carboxylase; ACSL, acyl-CoA synthetase long-chain family members; ACLY, ATP citrate lyase; BCAA, branch chain amino acid; CISY, citrate synthase; DAG, diacylglycerol; ELOVL, elongation-of-very-long-chain-fatty acids; EMT, epithelial-mesenchymal transition; BEH, ethylene-bridged hybrid; 4E-BP1, eukaryotic translation initiation factor 4E binding protein 1; FADS1, fatty acid desaturase 1; FASN, fatty acid synthase; GSK3β, glycogen synthase kinase 3; GNAS, G protein αs- dependent adenylate cyclase; GRB2, growth factor receptor-bound protein 2; H-Ras, Harvey rat sarcoma viral oncogene homolog; HGF, hepatocyte growth factor; HXK, hexokinase; HSS, high-strength silica; HODE, hydroxyoctadecadienoic acid; INSIG2, insulin-induced gene 2; IRS-1 and IRS-2, insulin receptor substrates-1 and -2; TRIP, mediator complex subunit 1; MEK/MAP1, mitogen-activated protein kinase kinase 1; NCOA1, nuclear receptor coactivator 1; NRC1/SRC1, nuclear receptor coactivator 1; N-CoR, nuclear receptor corepressor; SMRT, nuclear receptor corepressors; NUDT1, nudix (nucleoside diphosphate-linked moiety X)-type motif 1; PtdIns(3,4,5)P3, phosphatidylinositol 3,4,5-triphosphate; P13K, phospatidylinositol 3-kinase; PtdIns(4,5)P2, phosphatidylinositol 4,5-biphosphate; PGE, prostaglandin; PTGIS, prostaglandin I2 (prostacyclin) synthase; PDGHS, prostaglandin-endoperoxide synthase 2 prostaglandin G/H synthase; COX2, cyclooxygenase 2; PDHA, pyruvate dehydrogenase (lipoamide) α1; QCs, quality controls; RARs, retinoic acid receptors; RXRA, retinoid X nuclear receptor (α; SHC, Src homology 2 domain containing transforming protein 1; SHP, small heterodimer partner; SOS, son of sevenless protein homologs 1 and 2; c-Raf-1, gene homolog 1; XIAP, X-linked inhibitor of apoptosis.

Candidate Homo sapiens genes, from OCR of the figure and alias matching: ADRB3, CCR5, KISS1R, IRS1, CAT, HRAS, GRB2, XIAP, RAF1, MAPK1, PTGS2, MAPK14, PTGIS, NCOA1, PPARA, PPARG, CS, PPARD, TGFB1, TGFB2, TGFB3, FZD4, NMUR1, LPAR3, LGR6, MRGPRX3, MRGPRX4, GPR151, OXER1, GPRC6A, MRGPRX1, VN1R17P, GPR166P, GRM1, GRM2, GRM3, GRM4, GRM5, GRM6, GRM7, GRM8, CASR, GABBR1, GABBR2, GPR156, GPR158, GPR179, GPRC5A, GPRC5B, GPRC5C, GPRC5D, PDGFA, PDGFB, PDGFC, PDGFD, PIK3CA, PIK3CB, PIK3CD, PIK3CG, PIK3R3, PIK3R4, PIK3R5, PIK3R6, PIK3R1, PIK3R2, LTBP3, GNAO1, GNAI1, GNAI2, GNAI3, GNAT1, GNAT2, GNAT3, GNAZ, GNAS, GNAL, GNAQ, GNA11, GNA14, GNA15, GNA12, GNA13, CSE1L, CTNND1, BCAR1, TMX2-CTNND1, CRAT, GLYAT, XYLT2, SOS1, SOS2, SPRN, CDK9, ATP8A2, EPHB2, MAPK3, NCOR2, MAPK11, MAPK12, MAPK13, MAPK8, MAPK9, MAPK10, CRK, AIMP2, GRAP2, AHSA1, POLDIP2, SRC, OGA, NR0B2, MED1, NCOR1, RXRA, RXRB, RXRG
